Zbed5 (MGI:MGI:1919220)
Organism: Mus musculus
Type: Gene Ontology causal activity model

Annotated activities:
- Chchd2l2 has no recorded biological process [no data found: GO_REF:0000015]
Other statements:
- Chchd2l2 (located in mitochondrion) [high throughput direct assay: PMID 18614015]